Organism: Homo sapiens
Category: Metabolite Pathway / Drug Action

Compounds and other labels in the diagram
Diphenoxylate

Pathway: Diphenoxylate Drug Metabolism Action Pathway (SMP0143504)